RPSAP46 (Homo sapiens): relations recorded in Comparative Toxicogenomics Database

RPSAP46 is affected by chloropicrin [PMID 26352163].